Pathway: chorismate biosynthesis
Organism: Brucella melitensis biotype 2 (strain ATCC 23457)

Class: Metabolic intermediate biosynthesis

Sub-pathway: chorismate from D-erythrose 4-phosphate and phosphoenolpyruvate
Step 2 of 7: 3-dehydroquinate synthase, gene aroB (BMEA_A2088), UniProt C0RFR9, EC 4.2.3.4
  7-phospho-2-dehydro-3-deoxy-D-arabino-heptonate = 3-dehydroquinate + phosphate [RHEA:21968]
  Cofactors: Co(2+), Zn(2+), NAD(+)
  Location: Cytoplasm
  Function: Catalyzes the conversion of 3-deoxy-D-arabino-heptulosonate 7-phosphate (DAHP) to dehydroquinate (DHQ).
  Evidence for the pathway: by sequence model
Step 3 of 7: 3-dehydroquinate dehydratase, gene aroQ (BMEA_A0947), UniProt C0RIP1, EC 4.2.1.10
  3-dehydroquinate = 3-dehydroshikimate + H2O [RHEA:21096]
  Evidence for the pathway: by sequence model
Step 4 of 7: Shikimate dehydrogenase (NADP(+)), gene aroE (BMEA_A2131), UniProt C0RFV7, EC 1.1.1.25
  shikimate + NADP(+) = 3-dehydroshikimate + NADPH + H(+) [RHEA:17737]
  Evidence for the pathway: by sequence model
Step 5 of 7: Shikimate kinase, gene aroK (BMEA_A2089), UniProt C0RFS0, EC 2.7.1.71
  shikimate + ATP = 3-phosphoshikimate + ADP + H(+) [RHEA:13121]
  Cofactors: Mg(2+)
  Location: Cytoplasm
  Function: Catalyzes the specific phosphorylation of the 3-hydroxyl group of shikimic acid using ATP as a cosubstrate.
  Evidence for the pathway: by sequence model
Step 6 of 7: 3-phosphoshikimate 1-carboxyvinyltransferase, gene aroA (BMEA_A0026), UniProt C0RG90, EC 2.5.1.19
  3-phosphoshikimate + phosphoenolpyruvate => 5-O-(1-carboxyvinyl)-3-phosphoshikimate + phosphate [RHEA:21256]
  Location: Cytoplasm
  Function: Catalyzes the transfer of the enolpyruvyl moiety of phosphoenolpyruvate (PEP) to the 5-hydroxyl of shikimate-3-phosphate (S3P) to produce enolpyruvyl shikimate-3-phosphate and inorganic phosphate.
  Evidence for the pathway: by sequence model
Step 7 of 7: Chorismate synthase, gene aroC (BMEA_A0461), UniProt C0RHD5, EC 4.2.3.5
  5-O-(1-carboxyvinyl)-3-phosphoshikimate = chorismate + phosphate [RHEA:21020]
  Cofactors: FMNH2
  Function: Catalyzes the anti-1,4-elimination of the C-3 phosphate and the C-6 proR hydrogen from 5-enolpyruvylshikimate-3-phosphate (EPSP) to yield chorismate, which is the branch point compound that serves as the starting substrate for the three terminal pathways of aromatic amino acid biosynthesis. This reaction introduces a second double bond into the aromatic ring system.
  Evidence for the pathway: by sequence model
